(20S,22S,25S)-22,25-Epoxyfurost-5-ene-3beta,26-diol 3-O-beta-D-glucoside (cpd02953) in ModelSEED biochemistry

formula C33H52O9, charge 0, mass 592.0; SMILES C[C@H]1[C@H]2[C@H](C[C@H]3[C@@H]4CC=C5C[C@@H](O[C@@H]6O[C@H](CO)[C@@H](O)[C@H](O)[C@H]6O)CC[C@]5(C)[C@H]4CC[C@]23C)O[C@]12CC[C@@](C)(CO)O2; InChIKey QJEQHVALLZCTGC-HPNIRRCESA-N

Synonyms: (20S,22S,25S)-22,25-epoxy-26-hydroxyfurost-5-en-3beta-yl beta-D-glucopyranoside; (20S,22S,25S)-22,25-epoxyfurost-5-ene-3-beta,26-diol 3-o-beta-D-glucoside; (22S,25S)-26-hydroxy-22,25-epoxyfurost-5-en-3beta-yl beta-D-glucopyranoside; nuatigenin 3-beta-D-glucopyranoside

KEGG C04859; MetaCyc 20S22S25S-2225-EPOXYFUROST-ETC-GLUCOSIDE; ChEBI 15575

Formed in:
- UDP-glucose + Nuatigenin <=> UDP + H+ + (20S,22S,25S)-22,25-Epoxyfurost-5-ene-3beta,26-diol 3-O-beta-D-glucoside (rxn03143, EC 2.4.1.192)
- Nuatigenin + UDP-GLUCOSE <=> UDP + H+ + (20S,22S,25S)-22,25-Epoxyfurost-5-ene-3beta,26-diol 3-O-beta-D-glucoside (rxn17550, EC 2.4.1.192)